SARS-CoV-2 nsp13 to RIG-I-IRF7/3 signaling pathway
KEGG network element N01310, Homo sapiens
Type: Pathogen

## Definition
nsp13 -| TBK1

## Steps
1. nsp13 inhibits TBK1.

## Perturbants
  K25022 (nsp13)  nsp13; SARS coronavirus helicase

## Genes
  TBK1; TANK binding kinase 1 (GeneID 29110)

## Network maps
  RLR signaling (nt06519)
  SARS coronavirus 2 (SARS-CoV-2) (nt06171)

## Pathways
  Coronavirus disease (hsa05171)

## Diseases
  COVID-19 (H02398)

## References
  Xia H et al. Evasion of Type I Interferon by SARS-CoV-2. Cell Rep 33:108234 (2020) doi:10.1016/j.celrep.2020.108234
  Harrison AG et al. Mechanisms of SARS-CoV-2 Transmission and Pathogenesis. Trends Immunol S1471-4906(20)30233-7 (2020) doi:10.1016/j.it.2020.10.004
